C12orf43: innate immunity interactions
Curated in InnateDB. Organism: Homo sapiens.

C12orf43 interacts with POLR2F (transcriptional regulation; C12orf43 dna). chromatin immunoprecipitation assay, lymphocyte, Burkitt lymphoma cell line, PMID 23994473